Pathway figure: Cascade of transcription factors that induce stress gene expression in response to eIF2A phosphorylation
Paper: Activating Transcription Factor 3 Is Integral to the Eukaryotic Initiation Factor 2 Kinase Stress Response. Hao-Yuan Jiang, et al. Mol Cell Biol. 2004 Feb;24(3):1365-1377. PMC321431, FIG. 10
Candidate Homo sapiens genes, from OCR of the figure and alias matching: ATF4, ATF3, ATF6, ATF2

Caption: Cascade of transcription factors that induce stress gene expression in response to eIF2α phosphorylation. In response to ER stress, eIF2α phosphorylation by PEK induces ATF4 expression, which is required for increased expression of ATF3 and other stress genes. ATF3 is required for increased levels of GADD34, which directs the type 1 protein phosphatase (PP1) to dephosphorylate eIF2. ER stress is also recognized by membrane-associated ATF6 and IRE1, which function to activate the UPR, including GRP78 expression. ATF6 and IRE1 are proposed to work in conjunction with the eIF2 kinase stress pathway to enhance the expression of many stress genes, including CHOP/GADD153 and ATF3. During nutritional stress, the eIF2 kinase GCN2 induces the sequential expression of bZIP transcription factors ATF4, ATF3, and CHOP. ATF3 contributes to increased GADD34 expression, which contributes to feedback dephosphorylation of eIF2. Transcriptional activation by ATF3 may be indirect through protein-protein interactions. ATF4 is suggested to directly regulate stress gene expression during nutrient limitation. Analysis of MEF cells carrying a deletion of ATF2 indicate that this bZIP transcription factor is also required for CHOP expression in response to amino acid deprivation ().
